Reactions and enzymes of one metabolic pathway
- phenylacetaldehyde oxime monooxygenase (EC 1.14.14.44);  (EC SPONTANEOUS): (E)-phenylacetaldehyde oxime = (Z)-phenylacetaldehyde oxime
   note: natural substrates
   ids: MetaCyc RXN-12065; BRENDA BR52033
- hydroxymandelonitrile glucosyltransferase (EC 2.4.1.178); (R)-mandelonitrile beta-glucosyltransferase (EC 2.4.1.354); cyanohydrin beta-glucosyltransferase (EC 2.4.1.85): UDP-alpha-D-glucose + (R)-mandelonitrile = UDP + (R)-prunasin
   note: natural substrates
   ids: MetaCyc RXN-18095; BRENDA BR52384,BS356146
-  (EC 2.4.1); no enzyme assigned: Prunasin + UDP-glucose <=> Amygdalin + UDP
   note: natural substrates
   ids: MetaCyc RXN-18094
-  (EC SPONTANEOUS): L-phenylalanine + dioxygen + reduced [NADPH-hemoprotein reductase] = N-hydroxy-L-phenylalanine + oxidized [NADPH-hemoprotein reductase] + H2O + H+
   note: A heme-thiolate protein (P-450). This enzyme catalyses two successive N-hydroxylations of L-phenylalanine, the first committed steps in the biosynthesis of benzylglucosinolate. The product of the two hydroxylations, N,N-dihydroxy-L-phenylalanine, is extremely labile and dehydrates spontaneously.The dehydrated product is then subject to a decarboxylation that produces the oxime. It is still not known whether the decarboxylation is spontaneous or catalysed by the enzyme. The product, (E)-phenylacetaldoxime, undergoes a spontaneous isomerization to the (Z) form.; natural substrates, generic, protein
   ids: MetaCyc RXN-12066
-  (EC SPONTANEOUS): N-hydroxy-L-phenylalanine + dioxygen + reduced [NADPH-hemoprotein reductase] = N,N-dihydroxy-L-phenylalanine + oxidized [NADPH-hemoprotein reductase] + H2O
   note: A heme-thiolate protein (P-450). This enzyme catalyses two successive N-hydroxylations of L-phenylalanine, the first committed steps in the biosynthesis of benzylglucosinolate. The product of the two hydroxylations, N,N-dihydroxy-L-phenylalanine, is extremely labile and dehydrates spontaneously.The dehydrated product is then subject to a decarboxylation that produces the oxime. It is still not known whether the decarboxylation is spontaneous or catalysed by the enzyme. The product, (E)-phenylacetaldoxime, undergoes a spontaneous isomerization to the (Z) form.; natural substrates, generic, protein
   ids: MetaCyc RXN-12067
- phenylacetonitrile alpha-monooxygenase (EC 1.14.14.77): phenylacetonitrile + dioxygen + reduced [NADPH-hemoprotein reductase] = (R)-mandelonitrile + H2O + oxidized [NADPH-hemoprotein reductase]
   note: natural substrates, generic, protein
   ids: MetaCyc RXN-18098
- aliphatic aldoxime dehydratase (EC 4.8.1.2); phenylacetaldoxime dehydratase (EC 4.8.1.4); no enzyme assigned; phenylacetaldehyde oxime monooxygenase (EC 1.14.14.44): (Z)-phenylacetaldehyde oxime = phenylacetonitrile + H2O
   note: the second step of three-step reaction (see R11732, R10041+R07638+R11733); natural substrates
   ids: KEGG R07638; MetaCyc 4.99.1.7-RXN; SABIO-RK 6866; BRENDA BR48646
-  (EC SPONTANEOUS); phenylalanine N-monooxygenase (EC 1.14.14.40) [Arabidopsis thaliana CYP79A2]: N,N-dihydroxy-L-phenylalanine = (E)-phenylacetaldoxime + CO2 + H2O
   note: A heme-thiolate protein (P-450). This enzyme catalyses two successive N-hydroxylations of L-phenylalanine, the first committed steps in the biosynthesis of benzylglucosinolate. The product of the two hydroxylations, N,N-dihydroxy-L-phenylalanine, is extremely labile and dehydrates spontaneously.The dehydrated product is then subject to a decarboxylation that produces the oxime. It is still not known whether the decarboxylation is spontaneous or catalysed by the enzyme. The product, (E)-phenylacetaldoxime, undergoes a spontaneous isomerization to the (Z) form.  The overall reaction is  |FRAME: RXN-4602|  It can be described by the following sub-reactions:  |FRAME: RXN-12066|  |FRAME: RXN-12067|  |FRAME: RXN-12068| (spontaneous); natural substrates
   ids: MetaCyc RXN-12068; BRENDA BR49592
Gene names in square brackets are Swiss-Prot proteins with that EC number.

Pathway: prunasin and amygdalin biosynthesis (MetaCyc pathway; reactions matched in BKMS-react)